5-methyl-trans-hex-2-enoyl-ACP (cpd11523) in ModelSEED biochemistry

formula C18H31N2O8PRS, charge -1, mass 467.0

Formed in:
- 5-methyl-3-hydroxy-hexanoyl-ACP <=> H2O + 5-methyl-trans-hex-2-enoyl-ACP (rxn05386, EC 4.2.1.0)
Consumed in:
- NADPH + H+ + 5-methyl-trans-hex-2-enoyl-ACP <=> NADP + 5-methyl-hexanoyl-ACP (rxn05387, EC 1.3.1.0)
- NADH + H+ + 5-methyl-trans-hex-2-enoyl-ACP <=> NAD + 5-methyl-hexanoyl-ACP (rxn05439, EC 1.3.1.0)